ZNF775: pathway-derived functional interactions
Reactome functional interaction network. Organism: Homo sapiens.

- ZNF775 is acted on by [expression control] FOS, NFYA, NFYB, SREBF1, TCF7L2.